Organism: Arabidopsis thaliana
EC: 2.6.1.1

## Function
Amino acid aminotransferase important for the metabolism of amino acids and Krebs-cycle related organic acids. No activity with D-Asp or D-Ala as amino donors. In plants, it is involved in nitrogen metabolism and in aspects of carbon and energy metabolism.

## Reactions catalysed
Oxalacetic acid + L-Glutamic acid <=> Oxoglutaric acid + L-Aspartic acid

Enzyme or complex: Aspartate aminotransferase, mitochondrial (ASP1, UniProt P46643)